# 2'-Hydroxygenistein
KEGG compound C12134
Also called: 2',4',5,7-Tetrahydroxyisoflavone

## Properties
* Formula: C15H10O6
* Exact mass: 286.0477
* Mol weight: 286.24

## Reactions
* Genistein + [Reduced NADPH---hemoprotein reductase] + Oxygen <=> 2'-Hydroxygenistein + [Oxidized NADPH---hemoprotein reductase] + H2O (R06607, EC 1.14.14.90)

## Pathways
* Isoflavonoid biosynthesis (map00943)

## Classification
* Lipids > PK  Polyketides > PK12 Flavonoids > PK1205 Isoflavonoids
* Phytochemical compounds > Flavonoids > Isoflavonoids > Isoflavones

## Cross-references
* CAS: 1156-78-1
* PubChem: 14281
* ChEBI: 70031
* LIPIDMAPS: LMPK12050327
* KNApSAcK: C00009453
* J-GLOBAL: J397.872I
